1'-[1,2-di-(9Z-octadecenoyl)-sn-glycero-3-phospho]-3'-[1-(9Z-octadecenoyl)-sn-glycero-3-phospho]-glycerol (cpd40837) in ModelSEED biochemistry

formula C63H116O16P2, charge -2; SMILES CCCCCCCC/C=C\CCCCCCCC(=O)OC[C@@H](O)COP(=O)([O-])OCC(O)COP(=O)([O-])OC[C@@H](COC(=O)CCCCCCC/C=C\CCCCCCCC)OC(=O)CCCCCCC/C=C\CCCCCCCC; InChIKey NGKFXJNJRVPYMN-IYJDKBLTSA-L

Synonyms: (2R)-2,3-bis[(9Z)-octadec-9-enoyloxy]propyl (2R)-2-hydroxy-3-[(9Z)-octadec-9-enoyloxy]propyl 2-hydroxypropane-1,3-diyl bis(phosphate); 1'-[1,2-di(9Z)-octadecenoyl-sn-glycero-3-phospho]-3'-[1-(9Z)-octadecenoyl-sn-glycero-3-phospho]glycerol(2-); trioleyl lysocardiolipin(2-)

ChEBI 77259

Formed in:
- H2O + 1',3'-bis[1,2-di-(9Z-octadecenoyl)-sn-glycero-3-phospho]-glycerol => H+ + Oleate + 1'-[1,2-di-(9Z-octadecenoyl)-sn-glycero-3-phospho]-3'-[1-(9Z-octadecenoyl)-sn-glycero-3-phospho]-glycerol (rxn51180)
- 1-nonadecanoyl-sn-glycero-3-phosphocholine + 1',3'-bis[1,2-di-(9Z-octadecenoyl)-sn-glycero-3-phospho]-glycerol <=> 1-nonadecanoyl-2-(9Z-octadecenoyl)-sn-glycero-3-phosphocholine + 1'-[1,2-di-(9Z-octadecenoyl)-sn-glycero-3-phospho]-3'-[1-(9Z-octadecenoyl)-sn-glycero-3-phospho]-glycerol (rxn56335)
- 1-Palmitoylglycerophosphocholine + 1'-[1,2-di-(9Z-octadecenoyl)-sn-glycero-3-phospho]-3'-[1-(9Z-octadecenoyl)-2-hexadecanoyl-sn-glycero-3-phospho]-glycerol <=> 1,2-dihexadecanoyl-sn-glycero-3-phosphocholine + 1'-[1,2-di-(9Z-octadecenoyl)-sn-glycero-3-phospho]-3'-[1-(9Z-octadecenoyl)-sn-glycero-3-phospho]-glycerol (rxn56388)
- 1-(9Z-hexadecenoyl)-sn-glycero-3-phosphocholine + 1'-[1,2-di-(9Z-octadecenoyl)-sn-glycero-3-phospho]-3'-[1-(9Z-octadecenoyl)-2-(9Z-hexadecenoyl)-sn-glycero-3-phospho]-glycerol <=> 1'-[1,2-di-(9Z-octadecenoyl)-sn-glycero-3-phospho]-3'-[1-(9Z-octadecenoyl)-sn-glycero-3-phospho]-glycerol + 1,2-di-(9Z-hexadecenoyl)-sn-glycero-3-phosphocholine (rxn56389)
- 1-Oleoylglycerophosphocholine + 1',3'-bis[1,2-di-(9Z-octadecenoyl)-sn-glycero-3-phospho]-glycerol <=> 1,2-(9Z-octadecenoyl)-sn-glycero-3-phosphocholine + 1'-[1,2-di-(9Z-octadecenoyl)-sn-glycero-3-phospho]-3'-[1-(9Z-octadecenoyl)-sn-glycero-3-phospho]-glycerol (rxn56390)
- 1-Linoleoylglycerophosphocholine + 1'-[1,2-di-(9Z-octadecenoyl)-sn-glycero-3-phospho]-3'-[1-(9Z-octadecenoyl)-2-(9Z,12Z-octadecadienoyl)-sn-glycero-3-phospho]-glycerol <=> 1,2-(9Z,12Z-octadecadienoyl)-sn-glycero-3-phosphocholine + 1'-[1,2-di-(9Z-octadecenoyl)-sn-glycero-3-phospho]-3'-[1-(9Z-octadecenoyl)-sn-glycero-3-phospho]-glycerol (rxn56391)
- 1-Palmitoylglycerophosphocholine + 1'-[1,2-di-(9Z-octadecenoyl)-sn-glycero-3-phospho]-3'-[1-(9Z-octadecenoyl)-2-(9Z-hexadecenoyl)-sn-glycero-3-phospho]-glycerol <=> 1-hexadecanoyl-2-(9Z-hexadecenoyl)-sn-glycero-3-phosphocholine + 1'-[1,2-di-(9Z-octadecenoyl)-sn-glycero-3-phospho]-3'-[1-(9Z-octadecenoyl)-sn-glycero-3-phospho]-glycerol (rxn56394)
- 1-(9Z-hexadecenoyl)-sn-glycero-3-phosphocholine + 1'-[1,2-di-(9Z-octadecenoyl)-sn-glycero-3-phospho]-3'-[1-(9Z-octadecenoyl)-2-hexadecanoyl-sn-glycero-3-phospho]-glycerol <=> 1'-[1,2-di-(9Z-octadecenoyl)-sn-glycero-3-phospho]-3'-[1-(9Z-octadecenoyl)-sn-glycero-3-phospho]-glycerol + 1-(9Z-hexadecenoyl)-2-hexadecanoyl-sn-glycero-3-phosphocholine (rxn56404)
Consumed in:
- H2O + 1'-[1,2-di-(9Z-octadecenoyl)-sn-glycero-3-phospho]-3'-[1-(9Z-octadecenoyl)-sn-glycero-3-phospho]-glycerol => H+ + Oleate + 1',3'-bis-[1-(9Z-octadecenoyl)-sn-glycero-3-phospho]-glycerol (rxn51181)
- 2 1'-[1,2-di-(9Z-octadecenoyl)-sn-glycero-3-phospho]-3'-[1-(9Z-octadecenoyl)-sn-glycero-3-phospho]-glycerol <=> 1',3'-bis[1,2-di-(9Z-octadecenoyl)-sn-glycero-3-phospho]-glycerol + 1',3'-bis-[1-(9Z-octadecenoyl)-sn-glycero-3-phospho]-glycerol (rxn56395)